Kdo transfer to lipid IVA (E. coli)

Organisms with evidence: Chlamydia pneumoniae, Chlamydia psittaci 6BC, Escherichia coli str. K-12 substr. MG1655
Source: MetaCyc

Reactions in order:
1. CMP-3-deoxy-β-D-manno-octulosonate + lipid IVA (E. coli) => α-Kdo-(2→6)-lipid IVA (E. coli) + CMP + H+ (EC 2.4.99.12; KDOTRANS-RXN)
   enzyme: lipid IVA (2-6) 3-deoxy-D-manno-octulosonic acid transferase [Chlamydia pneumoniae], encoded by waaA (CPn_0154)
   enzyme: lipid IVA (2-6) 3-deoxy-D-manno-octulosonic acid transferase [Chlamydophila psittaci], encoded by gseA (CPSIT_0652)
   enzyme: 3-deoxy-D-manno-octulosonic acid transferase [Escherichia coli], encoded by waaA (b3633); inhibited by lipid IVB, lipid A (E. coli), polymyxin B1, lipid A (R. sphaeroides), α-Kdo-(2->4)-α-Kdo-(2->6)-lipid IVA (E. coli), lipid A disaccharide (E. coli), α-D-Kdo-(2→4)-α-D-Kdo-(2→6)-lipid A (E. coli); located in inner membrane (sensu Gram-negative Bacteria)
2. CMP-3-deoxy-β-D-manno-octulosonate + α-Kdo-(2→6)-lipid IVA (E. coli) => α-Kdo-(2->4)-α-Kdo-(2->6)-lipid IVA (E. coli) + CMP + H+ (EC 2.4.99.13; KDOTRANS2-RXN)
   enzyme: (KDO)-lipid IVA (2-4) 3-deoxy-D-manno-octulosonic acid transferase [Chlamydia pneumoniae], encoded by waaA (CPn_0154)
   enzyme: KDO transferase [Escherichia coli], encoded by waaA (b3633); inhibited by lipid A disaccharide (E. coli), lipid A (E. coli), α-D-Kdo-(2→4)-α-D-Kdo-(2→6)-lipid A (E. coli), lipid A (R. sphaeroides), polymyxin B1, lipid IVB, α-Kdo-(2->4)-α-Kdo-(2->6)-lipid IVA (E. coli), tetraacyldisaccharide 4-phosphate; located in inner membrane (sensu Gram-negative Bacteria)
   enzyme: (KDO)-lipid IVA (2-4) 3-deoxy-D-manno-octulosonic acid transferase [Chlamydophila psittaci], encoded by gseA (CPSIT_0652)

Genes (2): waaA, gseA

Identifier: KDOSYN-PWY
Pathway class: Kdo Transfer to Lipid IVA
Part of: superpathway of (Kdo)2-lipid A biosynthesis; superpathway of Kdo2-lipid A biosynthesis; Kdo transfer to lipid IVA (Chlamydia)
Linked pathways: lipid A disaccharide (E. coli) -> lipid IVA biosynthesis (E. coli); α-Kdo-(2->4)-α-Kdo-(2->6)-lipid IVA (E. coli) -> (Kdo)2-lipid A biosynthesis (E. coli); CMP-3-deoxy-β-D-manno-octulosonate -> CMP-3-deoxy-D-manno-octulosonate biosynthesis; lipid IVA (E. coli) -> lipid IVA biosynthesis (E. coli)
Expected taxonomic range: Enterobacterales; Chlamydiae
